# TCF7 (transcription factor 7)

Organism: Homo sapiens
Source: CollecTRI
Content: signed transcription factor to target gene interactions collected from curated and text-mined resources

Activated targets (20):
- EPHB2 (EPH receptor B2): TFactS; PMID 12408869
- CD1D (CD1d molecule): ExTRI, NTNU curated (sign from the factor's usual mode); PMID 15100293
- MSLN (mesothelin): TFactS; PMID 15890249
- BCL2L1 (BCL2 like 1): TFactS; PMID 16339534
- BCL2 (BCL2 apoptosis regulator): TFactS; PMID 12782598, 16288908, 17404573
- CEACAM6 (CEA cell adhesion molecule 6): TFactS; PMID 15890249
- EPHB3 (EPH receptor B3): TFactS; PMID 12408869, 12782598
- BIRC5 (baculoviral IAP repeat containing 5): TFactS; PMID 11517919, 16288908, 17005722
- CEACAM5 (CEA cell adhesion molecule 5): TFactS; PMID 15890249
- IL2 (interleukin 2): CytReg, ExTRI, NTNU curated; PMID 2088505, 23954131
- LEF1 (lymphoid enhancer binding factor 1): TFactS; PMID 11326276, 15473860, 17335794
- VEGFA (vascular endothelial growth factor A): TFactS; PMID 12810642, 16288908, 18952601
- TAGLN (transgelin): TFactS; PMID 19344627
- CD4 (CD4 molecule): GEREDB, NTNU curated, TFactS; PMID 16585583, 24836425
- CCND1 (cyclin D1): NTNU curated; PMID 12951064
- IFNG (interferon gamma): CytReg, ExTRI, NTNU curated (sign from the factor's usual mode); PMID 19648923, 26714756
- PPARG (peroxisome proliferator activated receptor gamma): TFactS; PMID 15665104
- RUNX2 (RUNX family transcription factor 2): Pavlidis2021, TFactS; PMID 16043491, 16575901, 24692107
- SNAI2 (snail family transcriptional repressor 2): TRRUST (sign from the factor's usual mode); PMID 20128911
- NT5E (5'-nucleotidase ecto): TFactS; PMID 15149841

Repressed targets (3):
- CEBPA (CCAAT enhancer binding protein alpha): TFactS; PMID 10937998
- IL17A (interleukin 17A): ExTRI, NTNU curated; PMID 21339363
- TPO (thyroid peroxidase): TFactS; PMID 17400807
